GSTA4 (glutathione S-transferase alpha 4)
Signalling relations curated in SPIKE. Organism: Homo sapiens.

- Member of: Cytosolic GST [cytosol] (family)
- Interacts with: GSTA4 (Y2H) [PMID 16189514]; GSTA4 (Y2H) [PMID 16189514]